Reaction: [(1->4)-beta-N-acetyl-D-glucosaminyl]n-(1->4)-2-(acetylamino)-2-deoxy-D-glucono-1,5-lactone + a chitodextrin + Acceptor + H2O = a reduced two electron carrier + chitin + O2
Not balanced or not checked.
Compounds:
- [(1->4)-beta-N-acetyl-D-glucosaminyl]n-(1->4)-2-(acetylamino)-2-deoxy-D-glucono-1,5-lactone (MNXM164404; metacycM:Chitin-NAc-D-glucono-1-5-lactone), C32H51N4O21*, charge 0, SMILES [*]O[C@H]1[C@H](O)[C@@H](NC(C)=O)[C@H](O[C@H]2[C@H](O)[C@@H](NC(C)=O)[C@H](O[C@H]3[C@H](O)[C@@H](NC(C)=O)[C@H](O[C@H]4[C@H](O)[C@@H](NC(C)=O)C(=O)O[C@@H]4CO)O[C@@H]3CO)O[C@@H]2CO)O[C@@H]1CO
- a chitodextrin (MNXM736542; metacycM:Chitodextrins), C32H52N4O21*2, charge 0, SMILES [*]O[C@@H]1O[C@H](CO)[C@@H](O[C@@H]2O[C@H](CO)[C@@H](O[C@@H]3O[C@H](CO)[C@@H](O[C@@H]4O[C@H](CO)[C@@H](O[*])[C@H](O)[C@H]4NC(C)=O)[C@H](O)[C@H]3NC(C)=O)[C@H](O)[C@H]2NC(C)=O)[C@H](O)[C@H]1NC(C)=O
- Acceptor (MNXM8975; keggC:C00028)
- H2O (WATER; mnx:WATER), H2O, charge 0, SMILES [H]O[H]
- a reduced two electron carrier (MNXM36; metacycM:Donor-H2), H4*, charge 0, SMILES [H][*]([H])([H])[H]
- chitin (MNXM727700; metacycM:CHITIN), C32H52N4O21*2, charge 0, SMILES [*]O[C@@H]1O[C@H](CO)[C@@H](O[C@@H]2O[C@H](CO)[C@@H](O[C@@H]3O[C@H](CO)[C@@H](O[C@@H]4O[C@H](CO)[C@@H](O[*])[C@H](O)[C@H]4NC(C)=O)[C@H](O)[C@H]3NC(C)=O)[C@H](O)[C@H]2NC(C)=O)[C@H](O)[C@H]1NC(C)=O
- O2 (MNXM735438; chebi:15379), O2, charge 0, SMILES O=O

The same reaction in each source database:
- MetaCyc: chitin + dioxygen + a reduced two electron carrier => [(1->4)-beta-N-acetyl-D-glucosaminyl]n-(1->4)-2-(acetylamino)-2-deoxy-D-glucono-1,5-lactone + a chitodextrin + an oxidized electron carrier + H2O

Names: lytic chitin monooxygenase
EC numbers: 1.14.99.53 (lytic chitin monooxygenase)
Source identifiers: MetaCyc RXN-18080
MetaNetX MNXR121393
